An enzyme

This enzyme is Deleted entry.
EC 1.14.17.2
Class: Oxidoreductases > Acting on paired donors, with incorporation or reduction of molecular oxygen > With reduced ascorbate as one donor, and incorporation of one atom of oxygen into the other donor

[Comment]
  Deleted entry: 4-coumarate 3-monooxygenase. Now included with EC 1.14.18.1 monophenol monooxygenase

[History]
  EC 1.14.17.2 created 1972, deleted 1984
